MNXR173944: crepenynate synthase

Reaction: (9Z,12Z)-octadecadienoate (MNXM1108069) + NAD(P)H (MNXM162231) + O2 (MNXM735438) = NAD(P) (MNXM137) + crepenynate (MNXM3242) + 2 H2O (WATER)
Not balanced or not checked.
Compounds:
- (9Z,12Z)-octadecadienoate (MNXM1108069; chebi:30245), C18H31O2, charge -1, SMILES CCCCC/C=C\C/C=C\CCCCCCCC(=O)[O-]
- NAD(P)H (MNXM162231; metacycM:NADH-P-OR-NOP), C21H26N7O14P2*, charge -2, SMILES [*]O[C@@H]1[C@H](O)[C@@H](COP(=O)([O-])OP(=O)([O-])OC[C@H]2O[C@@H](N3C=CCC(C(N)=O)=C3)[C@H](O)[C@@H]2O)O[C@H]1N1C=NC2=C1N=CN=C2N
- O2 (MNXM735438; chebi:15379), O2, charge 0, SMILES O=O
- NAD(P) (MNXM137; metacycM:NAD-P-OR-NOP), C21H25N7O14P2*, charge -1, SMILES [*]O[C@@H]1[C@H](O)[C@@H](COP(=O)([O-])OP(=O)([O-])OC[C@H]2O[C@@H]([N+]3=CC=CC(C(N)=O)=C3)[C@H](O)[C@@H]2O)O[C@H]1N1C=NC2=C(N)N=CN=C21
- crepenynate (MNXM3242; chebi:14030), C18H29O2, charge -1, SMILES CCCCCC#CC/C=C\CCCCCCCC(=O)[O-]
- H2O (WATER; mnx:WATER), H2O, charge 0, SMILES [H]O[H]
EC numbers: 1.14.99.33 (Transferred entry: 1.14.19.39)

The same reaction in each source database:
- ModelSEED rxn17135 (crepenynate synthase; 1.14.99.33-RXN.c; delta12-fatty acid dehydrogenase; linoleate delta12-fatty acid acetylenase (desaturase); linoleate, hydrogen-donor:oxygen oxidoreductase (delta12-unsaturating)): O2 + H+ + Linoleate + NADH-P-OR-NOP = 2 H2O + Crepenynate + NAD-P-OR-NOP
- ModelSEED rxn17138 (crepenynate synthase; 1.14.99.33-RXN.v; delta12-fatty acid dehydrogenase; linoleate delta12-fatty acid acetylenase (desaturase); linoleate, hydrogen-donor:oxygen oxidoreductase (delta12-unsaturating)): O2 + H+ + Linoleate + NADH-P-OR-NOP = 2 H2O + Crepenynate + NAD-P-OR-NOP
